Left side:
- dimethylallyl diphosphate [prenyl diphosphate(3−)]: CHEBI:57623; formula C5H9O7P2, charge -3; SMILES CC(C)=CCOP(=O)([O-])OP(=O)([O-])[O-]
- L-glutamate [L-glutamate(1−)]: CHEBI:29985; formula C5H8NO4, charge -1; SMILES [NH3+][C@@H](CCC(=O)[O-])C(=O)[O-]
Right side:
- prekainate [prekainate(1−)]: CHEBI:170011; formula C10H16NO4, charge -1; SMILES CC(C)=CC[NH2+][C@@H](CCC(=O)[O-])C(=O)[O-]
- diphosphate [diphosphate(3−)]: CHEBI:33019; formula HO7P2, charge -3; SMILES O=P([O-])([O-])OP(=O)([O-])O
Reaction SMILES (left to right): CC(C)=CCOP(=O)([O-])OP(=O)([O-])[O-].[NH3+][C@@H](CCC(=O)[O-])C(=O)[O-]>>CC(C)=CC[NH2+][C@@H](CCC(=O)[O-])C(=O)[O-].O=P([O-])([O-])OP(=O)([O-])O
Status: approved, chemically balanced.

Enzymes curated in Swiss-Prot (1 proteins, 1 organisms):
- Digenea simplex (Marine red alga) (Conferva simplex): kabA, Magnesium-dependent glutamate N-prenyltransferase (A0A4D6IA24; physiological direction left-to-right; experimental; PMID:30995339, PMID:32457155)

Literature: PMID:30995339, PMID:32457155

These participants make up RHEA:67476: dimethylallyl diphosphate + L-glutamate = prekainate + diphosphate
Cross-references: MetaCyc RXN-20850
